Tetanus Toxoid
Mus musculus, Comparative Toxicogenomics Database, MeSH D013745

Tetanus Toxoid results in increased expression of protein:
- Ifng, Il10, Il2, Il4, Ldlr (PMID 30664314)

Effects on cell and tissue processes:
- Tetanus Toxoid affects cholesterol metabolic process, in Spleen, T-Lymphocytes, Cytosol (PMID 30664314)
- Tetanus Toxoid affects cholesterol metabolic process, in Spleen, T-Lymphocytes, Cell Nucleus (PMID 30664314)
- [Tetanus Toxoid affects cholesterol metabolic process] which results in increased abundance of Cholesterol, in Spleen, T-Lymphocytes, Cytosol (PMID 30664314)
- [Tetanus Toxoid affects cholesterol metabolic process] which results in increased abundance of Cholesterol, in Spleen, T-Lymphocytes, Cell Nucleus (PMID 30664314)
- Tetanus Toxoid results in increased positive regulation of cell population proliferation, in Spleen, Lymphocytes (PMID 30664314)
- Tetanus Toxoid results in increased positive regulation of extrathymic T cell differentiation, in Spleen, CD4-Positive T-Lymphocytes (PMID 30664314)
